# Medroxyprogesterone acetate
KEGG compound C08150
Also called: 6-alpha-Methyl-17-alpha-acetoxyprogesterone; 6-alpha-Methyl-17-alpha-hydroxyprogesterone acetate

## Properties
  Formula: C24H34O4
  Exact mass: 386.2457
  Mol weight: 386.52

## Pathways
  Chemical carcinogenesis - receptor activation (map05207)

## Networks
  ERK signaling (cancer) (nt06210)
  PI3K signaling (cancer) (nt06214)
  Nuclear receptor signaling (cancer) (nt06227)

## Comment
  Same as: D00951

## Cross-references
  CAS: 71-58-9
  PubChem: 10350
  ChEBI: 6716
  J-GLOBAL: J5.247G
